OpuC ABC transporter, ATP-binding protein, OpuCA (opuCA, PA3891)

Organism: Pseudomonas aeruginosa PAO1
Location: Cytoplasmic Membrane
General function: glycine betaine transport, cellular hyperosmotic salinity response, amino-acid betaine transport
Specific function: ATP binding, ATPase activity, adenyl nucleotide binding, nucleotide binding, quaternary-ammonium-compound-transporting ATPase activity, glycine betaine-transporting ATPase activity, choline-transporting ATPase activity, carnitine transmembrane transporter activity

Gene Ontology:
Component: membrane; ATP-binding cassette (ABC) transporter complex
Function: ATP binding; ATPase activity; adenyl nucleotide binding; nucleotide binding; quaternary-ammonium-compound-transporting ATPase activity; glycine betaine-transporting ATPase activity; choline-transporting ATPase activity; carnitine transmembrane transporter activity
Process: glycine betaine transport; cellular hyperosmotic salinity response; amino-acid betaine transport